Reaction: NADH (MNXM10) + aminoacetone (MNXM1106) = 1-aminopropan-2-ol (MNXM1107675) + NAD(+) (MNXM8)
Mass and charge balanced.
Compounds:
- NADH (MNXM10; chebi:57945), C21H27N7O14P2, charge -2, SMILES NC(=O)C1=CN([C@@H]2O[C@H](COP(=O)([O-])OP(=O)([O-])OC[C@H]3O[C@@H](N4C=NC5=C4N=CN=C5N)[C@H](O)[C@@H]3O)[C@@H](O)[C@H]2O)C=CC1
- aminoacetone (MNXM1106; chebi:58320), C3H8NO, charge 1, SMILES CC(=O)C[NH3+]
- 1-aminopropan-2-ol (MNXM1107675; chebi:19030), C3H9NO, charge 0, SMILES CC(O)CN
- NAD(+) (MNXM8; chebi:57540), C21H26N7O14P2, charge -1, SMILES NC(=O)C1=CC=C[N+]([C@@H]2O[C@H](COP(=O)([O-])OP(=O)([O-])OC[C@H]3O[C@@H](N4C=NC5=C4N=CN=C5N)[C@H](O)[C@@H]3O)[C@@H](O)[C@H]2O)=C1

The same reaction in each source database:
- BiGG: 1-Aminopropan-2-ol + Nicotinamide adenine dinucleotide = Aminoacetone + H+ + Nicotinamide adenine dinucleotide - reduced
- VMH: h + Nicotinamide adenine dinucleotide - reduced + ammonioacetone => Nicotinamide adenine dinucleotide + 1-Aminopropan-2-ol

Names: Aminopropanol dehydrogenase reversible; (R)-aminopropanol dehydrogenase; 5-aminolevulinate synthase
EC numbers: 1.1.1.75 ((R)-aminopropanol dehydrogenase); 2.3.1.37 (5-aminolevulinate synthase)
Source identifiers: BiGG APPLDHr, VMH APPLDH
MetaNetX MNXR192398
